MNXR135968: Phospholipase A2 (phosphatidylethanolamine, n-C16:0) (periplasm)

Reaction: hexadecanoate + 1-Acyl-sn-glycero-3-phosphoethanolamine hexadecanoyl = 1,2-dihexadecanoyl-sn-glycero-3-phosphoethanolamine + H2O
Not balanced or not checked.
EC numbers: 3.1.1.4 (phospholipase A2)

The same reaction in each source database:
- ModelSEED rxn09154 (Phospholipase A2 (phosphatidylethanolamine, n-C16:0) (periplasm); PLIPA2E160pp; Phospholipase A2 (phosphatidylethanolamine, n-C16:0)): H2O + phosphatidylethanolamine dihexadecanoyl = H+ + Palmitate + 1-Acyl-sn-glycero-3-phosphoethanolamine hexadecanoyl
